Pathway: CTP biosynthesis via de novo pathway
Organism: Coxiella burnetii (strain CbuK_Q154) (Coxiella burnetii (strain Q154))

Class: Pyrimidine metabolism

Sub-pathway: CTP from UDP
Step 2 of 2: CTP synthase, gene pyrG (CbuK_0329), UniProt B6J4W8, EC 6.3.4.2
  UTP + L-glutamine + ATP + H2O = CTP + L-glutamate + ADP + phosphate + 2 H(+) [RHEA:26426]
  L-glutamine + H2O = L-glutamate + NH4(+) [RHEA:15889]
  UTP + NH4(+) + ATP = CTP + ADP + phosphate + 2 H(+) [RHEA:16597]
  Regulation: Allosterically activated by GTP, when glutamine is the substrate; GTP has no effect on the reaction when ammonia is the substrate. The allosteric effector GTP functions by stabilizing the protein conformation that binds the tetrahedral intermediate(s) formed during glutamine hydrolysis. Inhibited by the product CTP, via allosteric rather than competitive inhibition.
  Evidence for the pathway: by sequence model
